Pathway: leukotriene B4 biosynthesis
Organism: Xenopus laevis (African clawed frog)

Class: Lipid metabolism

Member: Leukotriene A-4 hydrolase, gene lta4h.L, UniProt Q6IP81, EC 3.3.2.6, 3.4.11.4
  Release of the N-terminal residue from a tripeptide. PMID:24333438
  leukotriene A4 + H2O => leukotriene B4 [RHEA:22324] PMID:24333438
  leukotriene A5 + H2O => leukotriene B5 [RHEA:85599]
  Cofactors: Zn(2+)
  Regulation: The epoxide hydrolase activity is mildly restrained by suicide inactivation, possibly involving binding of LTA4 to Tyr-380.
  Location: Cytoplasm
  Evidence for the pathway: experimental (PMID:24333438, PMID:8706657, PMID:9744798)
